Reaction: GDP-L-fucose + Gal-beta1->4GlcNAc-beta1->3Gal-beta1->4Glc <-> GDP + Gal-beta1->4(Fuc-alpha1->2)GlcNAc-beta1->3Gal-beta1->4Glc (SABIO-RK)
MetaNetX Reaction: MNXR132538

Sus scrofa: galactoside 2-alpha-L-fucosyltransferase (EC 2.4.1.69), FUT2 (Q10982). Source: Enzymatic properties of the beta-galactoside alpha 1 leads to 2 fucosyltransferase from porcine submaxillary gland (PMID 7372640).
  - Gal-beta1->4GlcNAc-beta1->3Gal-beta1->4Glc + GDP-L-fucose => GDP + Gal-beta1->4(Fuc-alpha1->2)GlcNAc-beta1->3Gal-beta1->4Glc; tissue submaxillary gland; cofactor Mn2+; rate law Rapid equilibrium random; pH 6, 37 °C; Km(Gal-beta1->4GlcNAc-beta1->3Gal-beta1->4Glc) 0.00094 M, concentration(GDP-L-fucose) 1e-05 M, concentration(Mn2+) 0.02 M